glycogen biosynthesis II (from UDP-D-Glucose)

Organisms with evidence: Homo sapiens, Neurospora crassa, Oryctolagus cuniculus, Rattus norvegicus, Saccharomyces cerevisiae
Source: MetaCyc

Identifier: PWY-5067
Pathway class: Glycogen and Starch Biosynthesis
Expected taxonomic range: Fungi; Metazoa
Key reactions: UDP-glucose:glycogenin 4-alpha-D-glucosyltransferase
References: PMID 7672505, 14502990, 21220783, 9730163, 12051921, 9023518, 15238248, 8354390, 12179957

Summary:
General Background

Glycogen is a highly branched glucose polymer that serves as a form of energy storage in animals and fungi. It resembles plant-produced starch and is sometimes called "animal starch".

Glycogen is formed of small chains of 8 to 12 glucose molecules linked together by α (1->4) bonds. These small chains, also known as maltodextrins, are in turn linked together by α (1->6) bonds. The α-1,4 linkages make up approximately 95% of the total molecule. The α-1,6 branches accounts for 7-10% of the linkages and are evenly distributed within the glycogen particle.

Since each chain (with the exception of the outer unbranched chains) supports two branches, glycogen particles grow spherically by adding tiers (a tier corresponds to the spherical space separating two consecutive branches from all chains located at similar distance from the center of the particle). Mathematical modelling predicts a maximal value for the particle size above which further growth is impossible as there would not be sufficient space for interaction of the chains with the catalytic sites of glycogen metabolism enzymes. This generates a particle consisting of 12 tiers corresponding to a 42 nm maximal diameter including 55 000 glucose residues. 36% of this total number rests in the outer (unbranched) shell and is thus readily accessible to glycogen catabolism without debranching [PMID 12179957].

Although glycogen and starch are two distinct physical states of the same type of storage polysaccharide, starch is solid semi-crystalline while glycogen particles are entirely hydrosoluble [PMID 21220783].

Glucose is polymerized within the polysaccharides thanks to its activation in the form of a nucleotide-sugar through the action of NDP-glucose pyrophosphorylase. All eukaryotes known synthesize glycogen from UDP-α-D-glucose while all Gram-negative glycogen accumulating bacteria use ADP-α-D-glucose (see glycogen biosynthesis II (from UDP-D-Glucose) and glycogen biosynthesis I (from ADP-D-Glucose)).

About This Pathway

In mammals glycogen is synthesized and stored primarily in liver and muscle cells [PMID 8354390, 9023518]. Glycogen metabolism is a major component of whole-body glucose metabolism, and defective glycogen storage is associated with several diseases, including type 2 diabetes.

The precursor for glycogen synthesis in mammals is UDP-α-D-glucose, which is produced from α-D-glucopyranose 1-phosphate by the enzyme UDP-glucose pyrophosphorylase.

Initiation of glycogen biosynthesis in mammals is mediated by the enzyme glycogenin (EC 2.4.1.186). This unusual enzyme catalyzes two reactions: first, it transfers one glucose unit from UDP-glucose to form an oligosaccharide covalently attached to itself at a tyrosine residue (Tyr194). Next it catalyzes the addition of additional glucose units to the first one by α-1,4-glucosidic linkages, forming a glycogen primer [PMID 15238248, 12051921].

The mammalian glycogen synthase, which is a homotetramer of 85 kDa subunits, attaches to the glucosylated glycogenin complex, and catalyzes the transfer of the glucose moiety of additional UDP-α-D-glucose molecules by α-1,4-glucosidic linkage, extending the glycogen chain further.

During this elongation process, branched α-1,6-glucosidic linkages are formed by the 1,4-α-glucan branching enzyme, which cuts groups of ~6 glucose units from the end of the chains, and reattaches them by α-1,6-linkages, forming branched points.

This process continues, forming a complex termed proglycogen, which is about 400 kDa. At this point, a different glycogen synthase, with a lower affinity for UDP-α-D-glucose, replaces the previous synthase, and along with the branching enzyme, catalyzes the synthesis of a final macroglycogen polymer, which is about 10,000 kDa [PMID 7672505].

Reactions in order:
1. UDP-α-D-glucose + a [glycogenin] => an α-D-glucosyl-[glycogenin] + UDP + H+ (EC 2.4.1.186; GLYCOGENIN-GLUCOSYLTRANSFERASE-RXN)
   enzyme: UDP-α-D-glucose:glycogenin α-D-glucosyltransferase [Homo sapiens], encoded by GYG2 (O15488)
   enzyme: UDP-α-D-glucose:glycogenin α-D-glucosyltransferase [Homo sapiens], encoded by GYG1 (P46976); cofactors: Mn2+; inhibited by UTP, UDP, maltose
   enzyme: UDP-alpha-D-glucose:glycogenin alpha-D-glucosyltransferase [Homo sapiens], encoded by GYG1
2. UDP-α-D-glucose + an α-D-glucosyl-[glycogenin] => (1,4-α-D-glucosyl)n-glucosyl glucogenin + UDP + H+ (EC 2.4.1.186; RXN-7667)
   enzyme: UDP-α-D-glucose:glucosyl-glycogenin α-D-glucosyltransferase [Homo sapiens], encoded by GYG1 (P46976); cofactors: Mn2+; inhibited by UDP, maltose, UTP
   enzyme: UDP-α-D-glucose:glucosyl-glycogenin α-D-glucosyltransferase [Homo sapiens], encoded by GYG2 (O15488)
   enzyme: UDP-alpha-D-glucose:glucosyl-glycogenin alpha-D-glucosyltransferase [Homo sapiens], encoded by GYG1
3. UDP-α-D-glucose + a glucosylated glycogenin => a glucosylated glycogenin + UDP (EC 2.4.1.11; RXN-7668)
   enzyme: UDP-glucose:glycogenin 4-α-D-glucosyltransferase [Homo sapiens], encoded by GYS1 (P13807); activated by β-D-glucose 6-phosphate (allosteric); inhibited by UDP (competitive)
4. a glucosylated glycogenin => a glycogen (EC 2.4.1.18; RXN-7669)
   enzyme: 1,4-α-glucan branching enzyme [Homo sapiens], encoded by GBE1 (Q04446)

Genes (4): GYG2, GYG1, GYS1, GBE1
